Organism: Homo sapiens
Source: PhosphoSitePlus kinase-substrate dataset
Notation: residue and position, then seven residues on each side, with modifiable residues in lower case

Substrates (8):
- YAP1 (Yes1 associated transcriptional regulator): S94 RLRkLPDsFFkPPEP (in vitro); T83 ktANVPQtVPMRLRk (in vivo and in vitro); T77 NAVMNPktANVPQtV (in vitro); T41 GQPAPAAtQAAPQAP (in vitro); T110 sHsRQAstDAGtAGA (in vitro)
- ASAP3 (ArfGAP with SH3 domain, ankyrin repeat and PH domain 3): T545 HRFARRCtPEPQRLW (in vitro)
- PRKAA1 (protein kinase AMP-activated catalytic subunit alpha 1): T183 sDGEFLRtsCGsPNy in Pkinase (in vitro)
- EZR (ezrin): T567 QGRDkyKtLRQIRQG in ERM_C (in vivo and in vitro)
- SIK3 (SIK family kinase 3): T221 TPGQLLKtWCGSPPY in Pkinase (in vitro)
- PDCD10 (programmed cell death 10): T43 VNLsAAQtLRAAFIk in DUF1241 (in vivo); S39 ELERVNLsAAQtLRA in DUF1241 (in vivo)
- ATG4B (autophagy related 4B cysteine peptidase): S383 RLERFFDsEDEDFEI in ATG4_LIR (in vivo and in vitro)
- PPP1R14C (protein phosphatase 1 regulatory inhibitor subunit 14C): T73 RHQQGKVtVkYDRKE in PP1_inhibitor (in vitro)

Kinase: STK26 (serine/threonine kinase 26)
